Lysophosphatidic Acid LPA5 Signalling
Source: PathBank, through Pathway Commons. Organism: Homo sapiens.
The pairs below are inferred automatically from reactions and complexes. Any citations are for those, not for the pair itself.

Relations between its molecules:
1-acyl-sn-glycerol 3-phosphate affects LPAR5.
Each of ADCY1, ADCY10 changes the state of PRKAR1A, PRKAR1B, PRKAR2A, PRKAR2B [PMID 1677768, 2001286, 2114169, 3104109, 6328915, 7589461 and 23 more].
ATP is consumed under control of ADCY1, ADCY10 [PMID 7814360, 12834807, 14734786].
1-phosphatidyl-1D-myo-inositol 4,5-bisphosphate is consumed under control of PLCB1 [PMID 11672421, 11752597, 15219998, 15343367, 17376402].
ATP is used to produce 3',5'-cyclic AMP [PMID 6285339, 7814360, 12724328, 12834807, 14734786, 15521361].
1-phosphatidyl-1D-myo-inositol 4,5-bisphosphate is used to produce 1D-myo-inositol 1,4,5-trisphosphate [PMID 7486687, 10579907, 11399424, 11672421, 11752597, 13678960 and 5 more]; 1,2-diacyl-sn-glycerol.
Each of ADCY1, ADCY10 controls production of 3',5'-cyclic AMP [PMID 7814360, 12834807, 14734786].
PLCB1 controls production of 1D-myo-inositol 1,4,5-trisphosphate [PMID 1319997, 1328213, 1708307, 2558572, 3144974, 7683662 and 35 more]; 1,2-diacyl-sn-glycerol [PMID 1333955, 1374290, 1376928, 1599430, 1644792, 1705565 and 20 more].
ITPR1 controls transport of the chemical calcium(2+) [PMID 1693919, 11413485, 12471263, 15545263, 16920709, 17429043 and 5 more].
Found in complexes with one another: GNB1, GNG2, LPAR5 [PMID 7972043, 9238069, 10518015, 15782186, 16099817, 16221676 and 2 more].

Genes (11): ADCY1, ADCY10, GNB1, GNG2, ITPR1, LPAR5, PLCB1, PRKAR1A, PRKAR1B, PRKAR2A, PRKAR2B
Small molecules (7): 1,2-diacyl-sn-glycerol; 1-acyl-sn-glycerol 3-phosphate; 1-phosphatidyl-1D-myo-inositol 4,5-bisphosphate; 1D-myo-inositol 1,4,5-trisphosphate; 3',5'-cyclic AMP; ATP; calcium(2+)